Left side:
- L-methionine [L-methionine zwitterion]: CHEBI:57844; formula C5H11NO2S, charge 0; SMILES CSCC[C@H]([NH3+])C(=O)[O-]
Right side:
- 2-aminobut-2-enoate [2-aminobut-2-enoic acid zwitterion]: CHEBI:48306; formula C4H7NO2, charge 0; SMILES CC=C([NH3+])C(=O)[O-]
- methanethiol: CHEBI:16007; formula CH4S, charge 0; SMILES CS
Reaction SMILES (left to right): CSCC[C@H]([NH3+])C(=O)[O-]>>[H]C(C)=C([NH3+])C(=O)[O-].CS
Status: approved, chemically balanced.

Literature: PMID:17030798, PMID:17169919, PMID:22785484, PMID:15845368, PMID:12123816, PMID:6742420, PMID:11083813

These participants make up RHEA:24746: L-methionine = 2-aminobut-2-enoate + methanethiol
Cross-references: MetaCyc RXN-14301; KEGG R08635
Comment: RHEA:24746 part of RHEA:23800
